YNR014W (SGD:S000005297)
GO-CAM causal activity model. Organism: Saccharomyces cerevisiae S288C.

Annotated activities:
- YNR014W has no recorded molecular function [no data found: GO_REF:0000015]
- YNR014W has no recorded biological process [no data found: GO_REF:0000015]
Other statements:
- YNR014W (located in cytoplasm) [high throughput direct assay: PMID 11914276]